Organism: Homo sapiens

Regulation collected from pathway and interaction resources:
1. [this complex] complex activates [this complex] [SIGNOR; PMID 18757303]

Intercellular roles and location: adhesion, ecm, ligand, matrix adhesion, secreted

Target: LAMA5+LAMB1+LAMC1
Identifier: complex of O15230_P07942_P11047